OptFlux repository model iAL1006: Inositol phosphate metabolism
Organism: an organism that the file does not name
9 reactions and 11 genes.

1. ATP:1-phosphatidyl-1D-myo-inositol 3-phosphotransferase, EC 2.7.1.137
   ATP_C10H16N5O13P3 + 1-phosphatidyl-1D-myo-inositols_C11H17O13PR2 → 1-phosphatidyl-1D-myo-inositol 3-phosphate_C11H18O16P2R2 + ADP_C10H15N5O10P2  (cytosol)
   Genes: Pc21g00590

2. phosphatidylinositol 4-kinase, EC 2.7.1.67
   ATP_C10H16N5O13P3 + 1-phosphatidyl-1D-myo-inositols_C11H17O13PR2 → 1-phosphatidyl-1D-myo-inositol 4-phosphate_C11H18O16P2R2 + ADP_C10H15N5O10P2  (cytosol)
   Genes: Pc20g09090

3. ATP:1-phosphatidyl-1D-myo-inositol-4-phosphate 5-phosphotransferase, EC 2.7.1.68
   1-phosphatidyl-1D-myo-inositol 4-phosphate_C11H18O16P2R2 + ATP_C10H16N5O13P3 → 1-phosphatidyl-D-myo-inositol 4,5-bisphosphate_C11H19O19P3R2 + ADP_C10H15N5O10P2  (cytosol)
   Genes: Pc20g07880

4. 1D-myo-inositol-3-phosphate lyase (isomerizing), EC 5.5.1.4
   alpha-D-glucose 6-phosphate_C6H13O9P → 1D-myo-inositol 3-phosphate_C6H13O9P  (cytosol)
   Genes: Pc22g25050

5. 1D-myo-inositol 3-phosphate phosphohydrolase, EC 3.1.3.25
   H2O_H2O + 1D-myo-inositol 3-phosphate_C6H13O9P → phosphate_H3O4P + myo-inositol_C6H12O6  (cytosol)
   Genes: Pc14g00790 or Pc13g08390

6. myo-inositol 2-dehydrogenase, EC 1.1.1.18
   myo-inositol_C6H12O6 + NAD(+)_C21H27N7O14P2 → NADH_C21H29N7O14P2 + 2-inosose_C6H10O6  (cytosol)
   Genes: Pc21g07750

7. myo-Inositol:oxygen oxidoreductase, EC 1.13.99.1
   O2_O2 + myo-inositol_C6H12O6 → H2O_H2O + D-glucuronate_C6H9O7  (cytosol)
   Genes: Pc22g20330

8. 1D-myo-inositol 1-phosphate phosphohydrolase, EC 3.1.3.25
   H2O_H2O + 1D-myo-inositol 1-phosphate_C6H13O9P → phosphate_H3O4P + myo-inositol_C6H12O6  (cytosol)
   Genes: Pc14g00790 or Pc13g08390

9. myo-Inositol-hexakisphosphate 3-phosphohydrolase, EC 3.1.3.8
   myo-inositol hexakisphosphate_C6H18O24P6 → 6 phosphate_H3O4P + myo-inositol_C6H12O6  (cytosol)
   Genes: (Pc06g00190 or Pc22g07610) or Pc16g07700